An enzyme

[Reaction]
Hydrolysis of the bonds linking certain hydrophobic residues in hemoglobin or globin. Also cleaves the small molecule substrates such as Ala-Leu-Glu-Arg-Thr-Phe!Phe(NO2)-Ser-Phe-Pro-Thr [3]

Name of this enzyme: plasmepsin II
EC 3.4.23.39
Class: Hydrolases > Acting on peptide bonds (peptidases) > Aspartic endopeptidases
Also called: aspartic hemoglobinase II; PFAPD

[Comment]
Known from the malaria organism, Plasmodium. About 37 kDa. In peptidase family A1 (pepsin A family), and is 73% identical in sequence to plasmepsin I. Inhibited by pepstatin. Formerly included in EC 3.4.23.6

[Orthologs]
plasmepsin II/III/IV (PMII, PMIII, K06008)

[History]
EC 3.4.23.39 created 1995

[References]
Dame JB et al. Sequence, expression and modeled structure of an aspartic proteinase from the human malaria parasite Plasmodium falciparum. Mol Biochem Parasitol 64:177-90 (1994) PMID:7935597
Gluzman IY et al. Order and specificity of the Plasmodium falciparum hemoglobin degradation pathway. J Clin Invest 93:1602-8 (1994) PMID:8163662
Hill J et al. High level expression and characterisation of Plasmepsin II, an aspartic proteinase from Plasmodium falciparum. FEBS Lett 352:155-8 (1994) PMID:7925966
